Ortholog: solute carrier family 44 (choline transporter-like protein), member 3
KEGG ortholog K15282
Symbol: SLC44A3

Pathways:
- Choline metabolism in cancer (map05231)

Functional classification:
- KEGG Orthology (KO) > Brite Hierarchies > Protein families: signaling and cellular processes > Transporters
- Transporters > Solute carrier family (SLC) > SLC44: Choline-like transporter

Genes in model organisms:
- Homo sapiens (human): SLC44A3
- Mus musculus (house mouse): Slc44a3
- Rattus norvegicus (rat): Slc44a3

Cross-references:
- GO: 0015220
- TC: 2.A.92.1

References:
- Michel V et al. Choline transport for phospholipid synthesis. Exp Biol Med (Maywood) 231:490-504 (2006) doi:10.1177/153537020623100503
